Signed pathway graph from NCI-PID. Organism: Homo sapiens.

macrophage activation activates transcription of (+) ITGA3; IL6; IL1B; TNF
T-helper cell lineage commitment activates transcription of (+) IL17F; IL17A
IL18/IL18R activates transcription of (+) IFNG
IL2 activates transcription of (+) IFNG
memory T cell differentiation promotes (+) T cell proliferation (process)
natural killer cell activation activates transcription of (+) IFNG
positive regulation of tyrosine phosphorylation of STAT protein activates transcription of (+) IFNG
IL23 is a complex of IL12B, IL23A
IL23 promotes (+) positive regulation of dendritic cell antigen processing and presentation (process)
IL23/IL23R/JAK2/TYK2 is a complex of IL12Rbeta1/TYK2, IL23R/JAK2, IL23
IL23/IL23R/JAK2/TYK2 activates or gives rise to (+) NF kappa B1 p50/RelA/I kappa B alpha; PI3K
IL23/IL23R/JAK2/TYK2 activates transcription of (+) ITGA3; IFNG; IL6; IL1B; TNF; IL23R; CD3E; IL24; CXCL9; ALOX12B; NOS2; IL19; MPO; CCL2; CD4; CXCL1
IL23/IL23R/JAK2/TYK2 promotes (+) T cell proliferation (process); keratinocyte proliferation (process); positive regulation of chronic inflammatory response (process); positive regulation of humoral immune response (process); positive regulation of T cell mediated cytotoxicity (process)
IL23/IL23R/JAK2/TYK2/SOCS3 is a complex of SOCS3, IL23/IL23R/JAK2/TYK2
STAT1 (dimer) is a complex of IL23/IL23R/JAK2/TYK2, STAT1
TNF activates transcription of (+) IL23A
STAT3/STAT4 is a complex of IL23/IL23R/JAK2/TYK2, STAT3, STAT4
PI3K activates or gives rise to (+) PI3K
STAT3 (dimer) is a complex of PI3K, IL23/IL23R/JAK2/TYK2, STAT3
STAT3 (dimer) activates transcription of (+) IL17F; IL17A
STAT5A (dimer) is a complex of IL23/IL23R/JAK2/TYK2, STAT5A
STAT4 (dimer) is a complex of IL23/IL23R/JAK2/TYK2, STAT4
NF kappa B1 p50/RelA/I kappa B alpha activates or gives rise to (+) NF kappa B1 p50/RelA/I kappa B alpha
NF kappa B1 p50/RelA/I kappa B alpha activates transcription of (+) IL17A; IL23A
IL1B activates transcription of (+) IL23A
IFNG represses transcription of (-) IL23R
IL23R/JAK2 is a complex of JAK2, IL23R

Genes (29): ALOX12B, CCL2, CD3E, CD4, CXCL1, CXCL9, IFNG, IL12B, IL17A, IL17F, IL18, IL19, IL1B, IL2, IL23A, IL23R, IL24, IL6, ITGA3, JAK2, MPO, NOS2, SOCS3, STAT1, STAT3, STAT4, STAT5A, TNF, TYK2

Pathway: IL23-mediated signaling events